# 2,3-Dehydroacyl-CoA
KEGG compound C00605
Also called: Dehydroacyl-CoA

Properties:
  Formula: C24H37N7O17P3SR

Reactions:
  Acyl-CoA + NADP+ <=> 2,3-Dehydroacyl-CoA + NADPH + H+ (R00385, EC 1.3.1.8)
  Acyl-CoA + Electron-transferring flavoprotein <=> 2,3-Dehydroacyl-CoA + Reduced electron-transferring flavoprotein (R00392, EC 1.3.8.7, 1.3.8.8)
  2,3-Dehydroacyl-CoA + sn-Glycerol 3-phosphate <=> CoA + 1-Acyl-sn-glycerol 3-phosphate (R02617, EC 2.3.1.15)
  2,3-Dehydroacyl-CoA + 1,2-Diacyl-sn-glycerol <=> CoA + Triacylglycerol (R02694, EC 2.3.1.20)
  2,3-Dehydroacyl-CoA + 1-Acyl-sn-glycerol 3-phosphate <=> CoA + Phosphatidate (R02760, EC 2.3.1.51)
  2,3-Dehydroacyl-CoA + 1-Acylglycerol <=> CoA + 1,2-Diacyl-sn-glycerol (R03756, EC 2.3.1.22)
  2,3-Dehydroacyl-CoA + 2-Acylglycerol <=> CoA + 1,2-Diacyl-sn-glycerol (R03838, EC 2.3.1.22)

Pathways:
  Fatty acid elongation (map00062)

Comment:
  Generic compound in reaction hierarchy

Cross-references:
  PubChem: 3880
